MNXR100779: Isobutyl acetate exchange

Reaction: isobutyl acetate [side 1] = isobutyl acetate [side 2]
Mass and charge balanced. Transport between compartments.

The same reaction in each source database:
- BiGG EX_ibutac_e (Isobutyl acetate exchange): Isobutyl acetate C6H12O2 [model boundary] = Isobutyl acetate C6H12O2 [extracellular]
- BiGG IBUTACt (Isobutyl acetate transport extracellular): Isobutyl acetate C6H12O2 [extracellular] = Isobutyl acetate C6H12O2 [cytosol]
- ModelSEED rxn13318 (Isobutyl acetate transport (extracellular); IBUTACt; Isobutyl acetate transport): isobutyl acetate [inside] = isobutyl acetate [outside]
